Enzyme class EC 1.8.99.-: Oxidoreductases > Acting on a sulfur group of donors > With other acceptors

Members:

- EC 1.8.99.1: Deleted entry
- EC 1.8.99.2: adenylyl-sulfate reductase. sulfite + A + AMP + 2 H(+) = adenosine 5'-phosphosulfate + AH2
- EC 1.8.99.3: Transferred entry: 1.8.99.5 (Transferred entry: 1.8.1.22)
- EC 1.8.99.4: Transferred entry: 1.8.4.8 (phosphoadenylyl-sulfate reductase (thioredoxin))
- EC 1.8.99.5: Transferred entry: 1.8.1.22 (dissimilatory sulfite reductase)
